# E3 ubiquitin-protein ligase NEDD4-like
KEGG ortholog K13305
Symbol: NEDD4L
EC: 2.3.2.26

## Pathways
- Ubiquitin mediated proteolysis (map04120)
- Endocytosis (map04144)
- Tight junction (map04530)
- Aldosterone-regulated sodium reabsorption (map04960)

## Diseases
- Periventricular nodular heterotopia (H00270)

## Functional classification
- KEGG Orthology (KO) > Brite Hierarchies > Protein families: genetic information processing > Membrane trafficking
- KEGG Orthology (KO) > Brite Hierarchies > Protein families: genetic information processing > Ubiquitin system
- Enzymes > 2. Transferases > 2.3  Acyltransferases > 2.3.2  Aminoacyltransferases > 2.3.2.26  HECT-type E3 ubiquitin transferase
- Membrane trafficking > Endocytosis > Clathrin-mediated endocytosis > Ubiquitin E3 ligases
- Ubiquitin system > Ubiquitin ligases (E3) > HECT type E3

## Genes in model organisms
- Homo sapiens (human): NEDD4L
- Mus musculus (house mouse): Nedd4l
- Rattus norvegicus (rat): Nedd4l
- Danio rerio (zebrafish): nedd4l

## References
- Chan W et al. Down-regulation of active ACK1 is mediated by association with the E3 ubiquitin ligase Nedd4-2. J Biol Chem 284:8185-94 (2009) doi:10.1074/jbc.M806877200
- Malbert-Colas L et al. Identification of new partners of the epithelial sodium channel alpha subunit. C R Biol 326:615-24 (2003) doi:10.1016/S1631-0691(03)00154-9
